Ortholog: 2-hydroxy-3-oxopropionate reductase
KEGG ortholog K00042
Symbol: garR, glxR
EC: 1.1.1.60

## Reactions catalysed
  D-Glycerate + NAD+ <=> 2-Hydroxy-3-oxopropanoate + NADH + H+ (R01745)
  D-Glycerate + NADP+ <=> 2-Hydroxy-3-oxopropanoate + NADPH + H+ (R01747)

## Pathways
  Glyoxylate and dicarboxylate metabolism (map00630)
  Metabolic pathways (map01100)

## Functional classification
  Enzymes > 1. Oxidoreductases > 1.1  Acting on the CH-OH group of donors > 1.1.1  With NAD+ or NADP+ as acceptor > 1.1.1.60  2-hydroxy-3-oxopropionate reductase

## Genes in model organisms
  Escherichia coli K-12 MG1655: glxR, garR
  Pseudomonas aeruginosa PAO1: PA1500

## Cross-references
  COG: COG2084
  GO: 0008679

## References
  Komine Y and Inokuchi H. Precise mapping of the rnpB gene encoding the RNA component of RNase P in Escherichia coli K-12. J Bacteriol 173:1813-6 (1991) PMID:1705543
